# The Putative ABC4 (ABC4) Family (TC 9.B.325)

Transporter Classification Database family. Class 9: Incompletely Characterized Transport Systems; subclass 9.B: Putative transport proteins. 8 transport systems.

9.B.325.1.1  The putative two component ABC-4-type transporter (Rafii and Park, 2008). It appears to transport multiple drugs including ethidium and fluoroquinolones. The membrane protein (Q83XH0) is N-terminally truncked and is missing 88 aas. A full length protein is R5TMA6 with 451 aas and 10 TMSs in a 5 + 5 TMS arrangement. This membrane protein has replaced the former one in this TC entry.
  Example: The ABC-4 M/C-C transporter of Clostridium hathewayi (Q83XH0) (Q83XH1) [Bacteria and archaea]
  Substrates: ethidium, fluoroquinolone antibiotic, drug
  Proteins: Q83XH1 - CmpA - Clostridium hathewayi - Cell membrane / Multi-pass membrane protein; R5TMA6 - Uncharacterized protein - Clostridium hathewayi CAG:224 - 10 TMS
  PMIDs: 18504552
  Pfam: PF00005

9.B.325.1.2  Putative transporter of 564 aas and 11 TMSs in a 1 + 5 + 5 TMS topology. Each of the 5 TMS domains appears to have a 3 + 2 TMS arrangment. This protein hits proteins 9.B.28.2.6 and 2.7 in a TC BLAST search, which are DUF975/UPF6259 family proteins, with decent scores (e-10 and e-6, respectively). It is the first half of the 9.B.325.1.2 protein that resembles proteins of TC family 9.B.28 (particularly 9.B.325.2.6 and 7). This is the only member of family 9.B.325 that has this domain, and only its second 5 TMS domain is homolgous to other members of 9.B.325. Other 10 TMS members of the 9.B.325 family have two copies of the 5 TMS repeat unit. The N-terminal 5 TMS domain in protein 9.B.325.1.2 may be a protease domain that processes the transporter domain (see family 9.B.28 description).
  Example: Putative transporter of an uncultured Butyricicoccus sp.
  Protein: SCJ14563 - SCJ14563.1 Predicted membrane protein - uncultured Butyricicoccus sp. - 11 TMS

9.B.325.1.3  Uncharacterized protein of 253 aas and 5 TMSs.
  Example: UP of Oceanispirochaeta sp. M1
  Protein: WP_114632391.1 - hypothetical protein - Oceanispirochaeta sp. M1 - 5 TMS

9.B.325.1.4  Uncharacterized protein of 216 aas and 5 TMSs.
  Example: UP of Candidatus Borkfalki ceftriaxensis
  Protein: WP_129223179 - WP_129223179.1 hypothetical protein - Candidatus Borkfalki ceftriaxensis - 5 TMS

9.B.325.1.5  Uncharacterized protein of 427 aas and 10 TMSs in a 5 + 5 TMS arrangement, where each of the two putative repeat units has a 3 + 2 TMS arrangement.
  Example: UP of Eubacterium sp. CAG:161
  Protein: R5KS66 - Uncharacterized protein - Eubacterium sp. CAG:161 - 10 TMS

9.B.325.1.6  Uncharacterized protein of 436 aas and 10 TMSs in a 5 + 5 TMS arrangement where each 5 TMS domain has a 3 + 2 TMS arrangement.
  Example: UP of Bacteroides pectinophilus
  Protein: R7AIN4 - Uncharacterized protein - Bacteroides pectinophilus CAG:437 - 10 TMS

9.B.325.1.7  Uncharacterized protein of 288 aas and 5 TMSs in a 3 + 3 TMS arrangement.
  Example: UP of Bifidobacterium animalis
  Protein: KOA60196 - KOA60196.1 membrane protein - Bifidobacterium animalis subsp. animalis MCC 0499 - 5 TMS

9.B.325.1.8  Uncharacterized protein with 10 TMSs in a 5 + 5 TMS arrangement. Its gene is adjacent to one encoding an ABC exporter (TC# 3.A.1.111.8), and could be a chaparone protein for insertion and folding of the ABC transporter (see also TC# 9.B.29.2.17 which appears to be a chaparone protein for the ABC exporter with TC# 3.A.1.122.2).
  Example: UP of Lachnospiraceae bacterium
  Protein: F7K9Z3 - Uncharacterized protein - Lachnospiraceae bacterium 3_1_57FAA_CT1 - 10 TMS